Selenoamino acid metabolism in Homo sapiens
Subsystem of Recon 2, a genome-scale metabolic model of Homo sapiens, version 2.04. It holds 16 reactions and 22 genes.

1. Se-Adenosylselenohomocysteine hydrolase (SEAHCYSHYD), EC 3.3.1.1
   H2O + Se-Adenosylselenohomocysteine => Adenosine + Selenohomocysteine  (cytosol)
   Genes: (AHCYL2) or (AHCY) or (AHCYL1) or (AHCYL1)

2. selanocystathionine beta-synthase (SELCYSTS), EC 4.2.1.22
   L-serine + Selenohomocysteine => H2O + Selenocystathionine  (cytosol)
   Genes: CBS
   Evidence: PMID 6461656

3. selanocystathionine g-lyase (SELCYSTGL), EC 4.4.1.1
   H2O + Selenocystathionine => Ammonium + 2-Oxobutanoate + selenocysteine  (cytosol)
   Genes: (CTH) or (CTH)
   Evidence: PMID 6461656

4. selenocysteine lyase (SELCYSLY), EC 4.4.1.16
   1,4-dithiothreitol + selenocysteine => H+ + L-alanine + trans-1,2-dithiane-4,5-diol + Selenide  (cytosol)
   Genes: SCLY
   Evidence: PMID 10692412

5. Selenophosphate synthase (SELNPS), EC 2.7.9.3
   H2O + ATP + Selenide => phosphate + AMP + Selenophosphate  (cytosol)
   Genes: (SEPHS1) or (SEPHS2)
   Evidence: PMID 6461656, 8811175

6. selenocysteine lyase (SELCYSLY2)
   Pyridoxine 5'-phosphate + selenocysteine => H+ + L-alanine + Pyridoxal 5'-phosphate + Selenide  (cytosol)
   Genes: SCLY
   Evidence: PMID 1483038
   Note: Added based on PMID: 1483038 - pyridoxal 5 phosphate is required, it is not completely clear however if it is also the reduced/oxidized compound NJ

7. Se-adenosyl-seleno-L-homocysteine nuclear transport (SEAHCYStn)
   Se-Adenosylselenohomocysteine [cytosol] <=> Se-Adenosylselenohomocysteine [nucleus]
   Note: SAB based on yeast

8. selenate adenylyltransferase (SELADT), EC 2.7.7.4
   ATP + H+ + selenate => Diphosphate + Adenylylselenate  (cytosol)
   Genes: (PAPSS1) or (PAPSS2)
   Evidence: PMID 10679223

9. adenylyl-selenate kinase (ADSELK), EC 2.7.1.25
   ATP + Adenylylselenate => ADP + H+ + 3'-Phosphoadenylylselenate  (cytosol)
   Genes: (PAPSS1) or (PAPSS2)
   Evidence: PMID 10679223

10. selenomethionine adenosyltransferase (SELMETAT), EC 2.5.1.6
   H2O + ATP + selenomethionine => phosphate + Diphosphate + Se-Adenosylselenomethionine  (cytosol)
   Genes: (MAT1A) or (MAT2B and MAT2A) or (MAT2B and MAT2A)

11. Se-adenosyl-seleno-L-methionine nuclear transport (SEASMETtn)
   Se-Adenosylselenomethionine [cytosol] <=> Se-Adenosylselenomethionine [nucleus]
   Note: SAB based on yeast AMET transport

12. DNA (cytosine-5-)-methyltransferase, nucleus (DNAMTSEn), EC 2.1.1.37
   DNA + Se-Adenosylselenomethionine => H+ + DNA 5-methylcytosine + Se-Adenosylselenohomocysteine  (nucleus)
   Genes: (TRDMT1) or (DNMT3A) or (TRDMT1) or (TRDMT1) or (DNMT3A) or (DNMT3B) or (TRDMT1) or (DNMT3B) or (DNMT3B) or (DNMT3A) or (DNMT1) or (TRDMT1) or (DNMT3B) or (DNMT3A) or (TRDMT1)
   Note: SAB copied from DNAMTn

13. RN0001 (RN0001C), EC 1.14.13.8
   O2 + H+ + NADPH + selenomethionine => H2O + NADP+ + Selenomethionine se-oxide  (cytosol)

14. RN0002 (RN0002N), EC 2.1.1.13
   5-Methyltetrahydrofolate + Selenohomocysteine => H+ + 5,6,7,8-Tetrahydrofolate + selenomethionine  (nucleus)
   Note: IT - fixed proton

15. RN0002 (RN0002R), EC 2.1.1.13
   5-Methyltetrahydrofolate + Selenohomocysteine => H+ + selenomethionine + 5,6,7,8-Tetrahydrofolate  (endoplasmic reticulum)
   Note: IT - fixed proton

16. RN0001 (RN0001R), EC 1.14.13.8
   O2 + H+ + NADPH + selenomethionine => H2O + NADP+ + Selenomethionine se-oxide  (endoplasmic reticulum)
   Genes: (FMO4) or (FMO3) or (FMO5) or (FMO1) or (FMO2)